Ift172 (MGI:MGI:2682064)
Organism: Mus musculus
Type: Gene Ontology causal activity model

Annotated activities:
- Ift172 acts causally upstream of or within brain development (occurs in future brain) [PMID 18930042]
- Ift172 acts causally upstream of or within heart looping (occurs in heart) [PMID 18930042]
- Ift172 acts causally upstream of or within neural tube formation (results in formation of anatomical entity neural tube) [PMID 14603322]
- Ift172 acts causally upstream of or within limb development (occurs in hindlimb) [PMID 19521792]
- Ift172 acts causally upstream of or within dorsal/ventral pattern formation (occurs in neural tube) [PMID 14603322]
- Ift172 acts causally upstream of or within left/right axis specification (occurs in heart) [PMID 18930042]
- Ift172 acts causally upstream of or within negative regulation of epithelial cell proliferation (occurs in epidermis) [PMID 21703454]
- Ift172 acts causally upstream of or within protein processing (occurs in embryo) [PMID 16061793]
- Ift172 acts causally upstream of or within heart development (occurs in heart) [PMID 21653639]
- Ift172 acts causally upstream of or within Notch signaling pathway (occurs in keratinocyte) [PMID 21703454]
- Ift172 acts causally upstream of or within neural tube closure (occurs in future spinal cord) [PMID 18930042]
- Ift172 acts causally upstream of or within neural tube development (occurs in embryo) [PMID 19521792]
- Ift172 acts causally upstream of or within spinal cord motor neuron differentiation (occurs in neural tube; results in acquisition of features of motor neuron) [PMID 21552265]
- Ift172 acts causally upstream of or within hindgut development (occurs in rectum epithelium) [PMID 21653639]
- Ift172 acts causally upstream of or within determination of left/right symmetry [PMID 15755804]
- Ift172 acts causally upstream of or within positive regulation of smoothened signaling pathway (occurs in fibroblast) [PMID 18488998]
- Ift172 acts causally upstream of or within non-motile cilium assembly (occurs in keratinocyte) [PMID 21703454]
- Ift172 acts causally upstream of or within bone development (occurs in cervical vertebra) [PMID 21653639]
- Ift172 acts causally upstream of or within cilium assembly [PMID 21552265]
- Ift172 acts causally upstream of or within epidermis development (results in development of epidermis) [PMID 21703454]
- Ift172 acts causally upstream of or within regulation of smoothened signaling pathway (occurs in embryo) [PMID 21653639]
- Ift172 acts causally upstream of or within non-motile cilium assembly (occurs in neurecto-epithelial cell; occurs in neural ectoderm) [PMID 18930042]
- Ift172 acts causally upstream of or within cilium assembly (occurs in fibroblast) [PMID 18488998]
- Ift172 acts causally upstream of or within limb development (occurs in forelimb) [PMID 19521792]
- Ift172 acts causally upstream of or within negative regulation of epithelial cell proliferation [PMID 21703454]
- Ift172 acts causally upstream of or within left/right axis specification (occurs in node) [PMID 22554696]
- Ift172 acts causally upstream of or within cilium assembly (occurs in node) [PMID 21653639]
- Ift172 acts causally upstream of or within cytoplasmic microtubule organization (occurs in keratinocyte) [PMID 21703454]
- Ift172 acts causally upstream of or within dorsal/ventral pattern formation (occurs in future spinal cord) [PMID 15755804]
- Ift172 acts causally upstream of or within limb development (occurs in limb) [PMID 21653639]
- Ift172 acts causally upstream of or within bone development (occurs in limb long bone) [PMID 21653639]
- Ift172 acts causally upstream of or within roof of mouth development (occurs in secondary palate) [PMID 21653639]
- Ift172 has protein binding; input Rabl2; occurs in spermatid; occurs in testis [PMID 23055941]
- Ift172 has protein binding; input Eef1a1 [PMID 21689717]
Other statements:
- Ift172 (located in ciliary basal body) [PMID 17312020]
- Ift172 (located in motile cilium) [PMID 17312020]
- Ift172 (located in sperm cytoplasmic droplet) [PMID 24339785]
- Ift172 (located in sperm midpiece (part of testis; part of spermatid)) [PMID 23055941]
- Ift172 (located in sperm midpiece) [PMID 24339785]
- Ift172 (located in sperm principal piece (part of testis; part of spermatid)) [PMID 23055941]
- Ift172 (part of intraciliary transport particle B (located in spermatid (part of testis))) [PMID 23055941]